Organism: Homo sapiens
Assembly: Heterodimer

Components:
STAT3 (Signal transducer and activator of transcription 3, UniProt P40763), 1 copy
STAT4 (Signal transducer and activator of transcription 4, UniProt Q14765), 1 copy

Reactome: R-HSA-8950427, R-HSA-8950501
Evidence: biological system reconstruction evidence based on inference from background scientific knowledge used in manual assertion (ECO:0005547)
References: PMID 24058793

Complex: STAT3/STAT4 complex
Complex Portal accession: CPX-6046

Signal transducer and transcription activator that mediates cellular responses to interleukins and other growth factors. It mediates the response to IL23 (CPX-3290).

Properties: Tyrosine phosphorylation enhances phosphor-Tyr:SH2 domain interactions and DNA-binding affinity.

Gene Ontology: RNA polymerase II transcription regulatory region sequence-specific DNA binding (GO:0000977); positive regulation of transcription by RNA polymerase II (GO:0045944); DNA-binding transcription factor activity (GO:0003700); RNA polymerase II transcription regulator complex (GO:0090575); receptor signaling pathway via JAK-STAT (GO:0007259)